Schematic of proposed signalling involved in protective effects of MG53 on HIR injury
MG53 anchored by dysferlin to cell membrane reduces hepatocyte apoptosis which induced by ischaemia/reperfusion injury in vivo and in vitro . Weifeng Yao, et al. J Cell Mol Med. 2017 Oct;21(10):2503-2513. PMC5618678, Figure 6

Schematic of proposed signalling involved in protective effects of MG53 on HIR injury. Hepatocyte cell membrane was damaged by ischaemia/hypoxia and aggravated by reperfusion/reoxygenation. Apoptosis is a main cell death pathway of hepatocytes subjected to ischaemia/reperfusion or hypoxia/reoxygenation. MG53 could promote repair of damaged cell membrane anchored by dysferlin, accompanied with decrease of hepatocytes oxidative stress which was manifested by ROS generation‐caused lipid peroxidation, DNA damage and protein peroxidation.

Possible Homo sapiens genes, matched automatically to the figure's text: TRIM72, KCNJ4, DYSF
